Glycine and Serine Metabolism in Blattabacterium cuenoti
Subsystem of González-Domenech2012_MetabolicNetwork_iCG238 (BioModels MODEL1110130000), a genome-scale metabolic model of Blattabacterium cuenoti. It holds 3 reactions and 3 genes.

reaction | equation | compartment | EC | gene rule | PMID
PGCD: phosphoglycerate dehydrogenase | 3-Phospho-D-glycerate + Nicotinamide adenine dinucleotide_C21H26N7O14P2 <-> 3-Phosphohydroxypyruvate + H+_H + Nicotinamide adenine dinucleotide - reduced_C21H27N7O14P2 | cytosol | 1.1.1.95 | BLBBGE_283 | -
PSERT: phosphoserine transaminase | 3-Phosphohydroxypyruvate + L-Glutamate_C5H8NO4 <-> 2-Oxoglutarate + O-Phospho-L-serine_C3H6NO6P | cytosol | 2.6.1.52 | (BLBBGE_428) or (BLBBGE_144) | -
PSP_L: phosphoserine phosphatase (L-serine) | H2O_H2O + O-Phospho-L-serine_C3H6NO6P -> Phosphate_HO4P + L-Serine_C3H7NO3 | cytosol | 3.1.3.3 | - | -